(GalNAc)1 (GlcNAc)3 (LFuc)1 (Man)5
KEGG glycan G04697

Properties
Mass: 1787.7
Composition: (GalNAc)1 (GlcNAc)3 (LFuc)1 (Man)5

Cross-references
CCSD
GlyTouCan: G34383AG
JCGGDB: JCGG-STR011140
